Relations of Homo sapiens BID in Comparative Toxicogenomics Database, through Pathway Commons (part 1 of 2)
Pathway Commons computed the links between genes from records about chemicals. Many just mean that two genes share a chemical or a treatment in the cited papers.

BID changes the state of CASP3 [PMID 19054763, 19423619]; CYCS [PMID 9873064, 10809769, 12376548]; NFKBIA [PMID 15687330]; PTK2 [PMID 19054763, 19423619].
BID controls expression of BCL2 [PMID 20154269]; CXCL8 [PMID 17000667, 20506652]; IL6 [PMID 20506652]; SNAI1 [PMID 23069812].
BID has its expression controlled by BCL2 [PMID 30576621]; FASLG [PMID 17574045]; MAPK8 [PMID 28185768]; NOG [PMID 27188386]; PIK3CA [PMID 20453058]; TGFB1 [PMID 30165855]; TNFSF10 [PMID 12780785, 16951203]; TP53 [PMID 12402042, 27634759]; TRPM2 [PMID 27957685].
BID has its state changed by A2M [PMID 23041229, 25720493]; ABCA1 [PMID 16030523, 20972769]; ABCB1 [PMID 9815696, 10617675, 12526924, 12780785, 15112361, 15505089 and 32 more]; ABCB11 [PMID 15663564]; ABCB6 [PMID 19464277, 21266531, 23660334]; ABCC1 [PMID 10648417, 10721769, 12018890, 12088114, 12148893, 12485947 and 37 more]; ABCC10 [PMID 11716366, 16168113, 18098270, 19841739]; ABCC2 [PMID 12576300, 15126337, 15663564, 17265450, 18180276, 29681089 and 1 more]; ABCC4 [PMID 11875713, 19464277, 22162766, 23660334, 28885828]; ABCG2 [PMID 10970901, 12780785, 12869632, 12948851, 15505089, 15571967 and 21 more]; ACHE [PMID 11590188, 19070643, 20972769, 23688862, 30080993]; ACO2 [PMID 19464277, 23660334]; ADCYAP1 [PMID 19926922, 22615136, 23482746]; ADCYAP1R1 [PMID 19926922, 22615136, 23482746]; ADIPOQ [PMID 12574206, 16413991, 18931039, 19081562, 19095654, 19464277 and 6 more]; ADRA1A [PMID 19284563, 20030735]; ADRA1B [PMID 19284563, 20030735]; ADRA1D [PMID 19284563, 20030735]; ADRA2A [PMID 19284563, 20030735]; ADRA2B [PMID 19284563, 20030735]; ADRA2C [PMID 19284563, 20030735]; AGL [PMID 12388107, 19587355, 24700805]; AGT [PMID 15123525, 15126337, 16531806, 16940222, 17709902, 18331727 and 16 more]; AGTR1 [PMID 12576300, 17265450, 26599707]; AHCY [PMID 18487201, 25888188].
BID has its state changed by AHR [PMID 8738555, 12388107, 17669606, 19464277, 19587355, 21753779 and 1 more]; AKR1B1 [PMID 15505089, 15571967, 15799720, 15868924, 15870702, 15958570 and 14 more]; AKR1C3 [PMID 12574206, 15799720, 16157298, 16413991, 16647178, 19010312 and 5 more]; AKR1C4 [PMID 21570127, 22615136, 23482746]; AKR7A2 [PMID 15799720, 16157298, 16219905, 16647178, 19464277, 21431366 and 3 more]; AKT1 [PMID 16094411, 19261616, 19284563]; ALAD [PMID 16051694, 25963508]; ALB [PMID 11961005, 15799720, 16157298, 16642209, 16647178, 17879260 and 2 more]; ALDH1A1 [PMID 18098270, 27793605]; ALDH1A2 [PMID 10862743, 12547725, 16166285, 16368932, 16818722, 16982809 and 4 more]; ALDH1A3 [PMID 16207763, 16836633, 17473173, 17526768, 18098270, 18831967 and 1 more]; ALOX12 [PMID 17027136, 25600587]; ALOX15 [PMID 23872364, 25600587]; ALOX5 [PMID 10698703, 15799720, 16157298, 16647178, 18295198, 21431366 and 1 more]; AMPD2 [PMID 16469385, 17303086, 25496463]; ANGPTL4 [PMID 20972769, 28842503]; AOC3 [PMID 15799720, 16081681, 16157298, 16647178, 21431366]; APEX1 [PMID 19464277, 23370007, 23660334]; APOA1 [PMID 20972769]; APOA4 [PMID 16030523, 20972769]; APOC3 [PMID 16030523, 20972769]; APOE [PMID 16030523, 17289397, 20972769]; APP [PMID 12192006, 12576300, 15799720, 16157298, 16647178, 17265450 and 7 more]; AQP9 [PMID 10648417, 10721769, 12148893, 12684647, 12851490, 12975549 and 29 more]; AR [PMID 17325745, 19464277, 23660334].
BID has its state changed by ARSB [PMID 17879260, 29794138]; AS3MT [PMID 20045430, 25194983, 29859237]; ATG5 [PMID 19464277, 23660334, 31926197]; ATOX1 [PMID 21750178, 32278528]; ATP13A2 [PMID 19464277, 22265822, 23660334]; ATP2B1 [PMID 16452157, 19284563]; ATP2B4 [PMID 16452157, 19284563]; ATP7A [PMID 11350187, 14985339, 15467011, 15799720, 15923132, 16157298 and 10 more]; ATP7B [PMID 16051694, 16219905, 16549536, 19888908, 21750178, 24368744 and 2 more]; B2M [PMID 19464277, 21864514, 23660334]; BAX [PMID 11723234]; BBOX1 [PMID 21439360, 32478940]; BCHE [PMID 11590188, 19070643, 30080993]; BCL2 [PMID 11723234, 12170773, 15449323, 17574045, 17673311, 17879260 and 5 more]; BCL2L1 [PMID 19716835]; BDKRB1 [PMID 19284563]; BDKRB2 [PMID 15363968, 17571167, 18054572, 19284563]; BDNF [PMID 15126337, 17172126]; BECN1 [PMID 19464277, 22869613, 23660334]; BGN [PMID 16219905, 35234341]; BICD1 [PMID 12576300, 17265450, 31846791]; BMI1 [PMID 16219905, 19464277, 21445297, 23660334]; BMP15 [PMID 12574206, 16413991, 19095654, 22366471, 31278978]; BMP2 [PMID 12574206, 16413991, 19095654, 20639315, 22615136, 23313114 and 2 more]; BRCA1 [PMID 19464277, 22192953, 23660334].
BID has its state changed by C5 [PMID 19284563, 19346296]; CA1 [PMID 16606632, 23720494]; CASP3 [PMID 16945329, 19464277, 23660334]; CASP8 [PMID 9727491, 9727492, 9873064, 11085743, 11114298, 12419244 and 8 more]; CASP9 [PMID 21801448]; CASR [PMID 17041782, 19284563, 19781536, 21562303]; CAT [PMID 7491977, 9825118, 10873158, 11076827, 11297530, 11435997 and 31 more]; CAV1 [PMID 15126337, 18296501]; CAV3 [PMID 19284563, 21294223]; CCAR1 [PMID 21903591, 30769864]; CCL11 [PMID 10984371, 12797483, 19284563, 19464277, 23660334]; CCL13 [PMID 10984371, 19284563]; CCL2 [PMID 10984371, 16771778, 19284563]; CCL5 [PMID 10984371, 12797483, 19284563, 19464277, 23660334]; CCL7 [PMID 10984371, 19284563]; CCR10 [PMID 12055238, 19284563]; CCR4 [PMID 12055238, 19284563]; CCR8 [PMID 12055238, 19284563]; CCR9 [PMID 12055238, 19284563]; CD247 [PMID 22615136, 24792400]; CD28 [PMID 14607919, 15126337, 19284563, 19464277, 22615136, 23660334 and 1 more]; CD36 [PMID 21075133, 35380827]; CD3D [PMID 22615136, 24792400]; CD3E [PMID 22615136, 24792400]; CD3G [PMID 22615136, 24792400].
BID has its state changed by CD40LG [PMID 19464277, 22295117, 23660334, 27634759]; CD44 [PMID 17879260, 20237495]; CDH13 [PMID 12576300, 17265450, 30476760]; CES1 [PMID 18499340, 18636160, 19720122, 19732952, 21049984, 21771726]; CES2 [PMID 8930175, 11590188, 11716702, 12171891, 15592324, 15754201 and 7 more]; CETP [PMID 16030523, 17931083, 20972769, 25914138]; CFLAR [PMID 20403343]; CGA [PMID 12574206, 16413991, 19095654, 19501113, 20378682, 20926582 and 4 more]; CGB3 [PMID 8263139, 12574206, 16085667, 16413991, 18191855, 18832102 and 18 more]; CGB5 [PMID 8263139, 12574206, 16085667, 16413991, 18191855, 18832102 and 18 more]; CGB8 [PMID 8263139, 12574206, 16085667, 16413991, 18191855, 18832102 and 18 more]; CHRM1 [PMID 12456425, 19284563]; CHRNA7 [PMID 19284563, 21051662, 21715663]; CHRNB2 [PMID 19284563, 21715663]; CLDN3 [PMID 21750178, 23053666]; CLDN4 [PMID 21750178, 23053666]; COMT [PMID 12574206, 15288375, 16413991, 19095654, 31278978]; CPD [PMID 15126337, 21688280]; CPS1 [PMID 14718356, 15126337]; CRH [PMID 17170093, 22615136, 23482746]; CSF1 [PMID 8193360, 15126337]; CSF1R [PMID 7884313, 15126337]; CSF2 [PMID 8193360, 15126337, 15799720, 16157298, 16174796, 16647178 and 2 more]; CSF3 [PMID 10648417, 10721769, 12148893, 12684647, 12851490, 12975549 and 25 more]; CX3CL1 [PMID 18292196, 22615136, 23482746].
BID has its state changed by CXCL10 [PMID 19284563, 25833952]; CXCL12 [PMID 10984371, 11872090, 19284563]; CXCL2 [PMID 19284563, 25833952]; CXCL5 [PMID 19284563, 25833952]; CXCL8 [PMID 10984371, 11298490, 12393170, 15748943, 16219905, 19284563 and 2 more]; CXCL9 [PMID 12517959, 19284563, 25833952]; CXCR1 [PMID 11298490, 12055238, 19284563]; CXCR2 [PMID 11298490, 19284563, 25833952]; CXCR3 [PMID 12055238, 12517959, 19284563, 25833952]; CXCR4 [PMID 12055238, 19284563]; CXCR5 [PMID 12055238, 19284563]; CYP11A1 [PMID 11502818, 15819722, 22615136, 23482746]; CYP17A1 [PMID 16702327, 19935713]; CYP19A1 [PMID 9435150, 12574206, 16024248, 16030167, 16054388, 16413991 and 7 more]; CYP1A1 [PMID 12005112, 12574206, 12576300, 15276085, 15799720, 16157298 and 20 more]; CYP1A2 [PMID 12005112, 12401345, 12576300, 12814970, 15155557, 15276085 and 26 more]; CYP1B1 [PMID 15276085, 15479032, 16158945, 16243959, 18546268, 19497411 and 3 more]; CYP26A1 [PMID 18059332, 18098270]; CYP26B1 [PMID 18098270, 29379198]; CYP27B1 [PMID 16494812, 21542014, 22615136, 26704532]; CYP2A6 [PMID 10568827, 10779637, 10891390, 11376561, 12414664, 14607657 and 9 more]; CYP2B6 [PMID 12576300, 16243959, 17265450, 19545618, 19928967, 20138029 and 6 more]; CYP2C18 [PMID 16243959, 20138029]; CYP2C19 [PMID 9714305, 12574206, 12576300, 16219905, 16243959, 16413991 and 9 more]; CYP2C8 [PMID 16243959, 20138029].
BID has its state changed by CYP2C9 [PMID 15799720, 16157298, 16243959, 16647178, 20138029, 21431366 and 1 more]; CYP2D6 [PMID 11590188, 12576300, 15625333, 15799720, 16157298, 16219905 and 14 more]; CYP2E1 [PMID 10498651, 10573527, 15051535, 15126337, 15799720, 16157298 and 14 more]; CYP3A4 [PMID 14609740, 15489888, 15799720, 16157298, 16219905, 16243959 and 25 more]; CYP3A5 [PMID 16219905, 16243959, 19464277, 20138029, 21402134, 23288922 and 3 more]; CYP3A7 [PMID 16243959, 20138029]; CYP4A11 [PMID 15799720, 16157298, 16243959, 16647178, 20138029, 21431366 and 1 more]; CYP4F2 [PMID 20301194, 25747538]; CYP4Z1 [PMID 18413660, 22841774]; CYSLTR1 [PMID 8014876, 9934474, 10391245, 10462554, 10509933, 11093801 and 6 more]; CYSLTR2 [PMID 11093801, 19284563]; DCXR [PMID 15799720, 16157298, 16647178, 21431366, 28595002]; DDAH2 [PMID 15126337, 19464277, 23660334, 32135237]; DDC [PMID 11445284, 25888188]; DDIT3 [PMID 21067863]; DEK [PMID 12388107, 16219905, 19587355, 28558019]; DFFB [PMID 19464277, 23660334, 31401084]; DMGDH [PMID 12432279, 23720494]; EDN1 [PMID 11187978, 15126337, 19284563, 19429182]; EGF [PMID 1502195, 11527950, 15613483, 16606632, 19284563, 19464277 and 3 more]; EGFR [PMID 19625624, 23041229]; EGR1 [PMID 12517959, 19464277, 23660334]; EIF2AK2 [PMID 18599499]; ELANE [PMID 10843967, 11919081, 19464277, 23660334]; EPO [PMID 12200812, 16219905, 19464277, 22013135, 23660334].
BID has its state changed by ESR1 [PMID 10970901, 12388107, 12574206, 15126337, 16061840, 16413991 and 6 more]; ESR2 [PMID 19464277, 20463317, 23660334]; ESRRA [PMID 12574206, 16413991, 19095654, 20351196, 31278978]; F2 [PMID 2125206, 8408661, 15126337, 19284563, 22207716, 22244921 and 2 more]; F2R [PMID 22207716, 22615136, 23482746]; F2RL1 [PMID 16793902, 17571167, 19284563]; F2RL3 [PMID 16702038, 19284563, 22207716, 22615136, 23482746]; FADD [PMID 9727491, 9727492, 19720122, 21362627, 23288922]; FADS1 [PMID 19720122]; FAM66C [PMID 12388107, 19587355, 34418280]; FAS [PMID 9727492, 15958570, 17056233, 19054763, 19633536]; FASLG [PMID 9727492, 17574045, 31445927]; FGF21 [PMID 12388107, 15902306, 19587355]; FGF23 [PMID 15264182, 15917335, 16020653, 22615136]; FGF8 [PMID 12574206, 16413991, 19095654, 31278978]; FGF9 [PMID 12574206, 16413991, 19095654, 22615136, 22798350, 22872763 and 2 more]; FN1 [PMID 17395008, 19464277, 23660334]; FSHB [PMID 8263139, 12574206, 16413991, 17028438, 17099214, 17656051 and 30 more]; FTH1 [PMID 18931039, 19464277, 23660334]; G3BP1 [PMID 12388107, 19587355, 35945655]; GADD45G [PMID 19464277, 23313378, 23660334]; GC [PMID 6894152, 22615136]; GCLC [PMID 10970901, 11673643, 12504668, 16219905, 16421179, 16599007 and 10 more]; GCLM [PMID 12975258, 15126337, 16219905, 17724089, 19464277, 23660334 and 1 more]; GDF9 [PMID 12574206, 16413991, 19095654, 22366471, 31278978].
BID has its state changed by GEMIN4 [PMID 12576300, 17265450]; GH1 [PMID 17311540, 17324600, 25888188]; GLRX3 [PMID 19464277, 23660334]; GNRH1 [PMID 19261682, 22615136, 23482746]; GPBAR1 [PMID 19284563, 23022524]; GPX1 [PMID 8824885, 15799720, 16157298, 16647178, 21431366]; GRB14 [PMID 12576300, 17265450, 27281273]; GSK3B [PMID 16219905, 25246272]; GSS [PMID 16219905, 18487201]; GSTA1 [PMID 16219905, 16890185, 18339423, 19732952, 20672371, 22615136 and 2 more]; GSTA3 [PMID 18426392, 22615136, 23482746, 23650189]; GSTM1 [PMID 16219905, 18339423, 19732952, 20672371, 21925487, 25420021]; GSTO1 [PMID 12928150, 16930657, 20045430]; GSTP1 [PMID 12576300, 14609740, 15489888, 17265450, 18339423, 19732952 and 7 more]; HAS2 [PMID 11318944, 17879260, 20237495]; HBB [PMID 19464277, 23660334, 29255069]; HBEGF [PMID 19193634, 19464277, 23660334]; HCAR2 [PMID 16386710, 18098270]; HCAR3 [PMID 16386710, 18098270, 19237584, 19284563]; HFE [PMID 16051694, 25963508]; HLA-DRB1 [PMID 15126337, 17075829]; HMGB1; HMOX1 [PMID 12690112, 15126337, 15602829, 16219905, 18098270, 18842672 and 7 more]; HNF1B [PMID 12388107, 19587355, 32623698]; HRAS [PMID 14971653, 19464277, 22307971, 23660334, 25448439].
BID has its state changed by HRH1 [PMID 2419744, 11238657, 19284563, 19443731, 32061592]; HRH2 [PMID 17273750, 20127008]; HRH4 [PMID 11181941, 17507084, 19284563]; HSD11B1 [PMID 16432164, 21362627, 21453287]; HSD17B1 [PMID 12574206, 16054388, 16413991, 18855374, 19095654, 31278978]; HSD17B12 [PMID 12574206, 16166196, 16413991, 17280614, 17641292, 19095654 and 1 more]; HSD17B2 [PMID 12574206, 16054388, 16413991, 19095654, 31278978]; HSD17B4 [PMID 12574206, 16054388, 16413991, 19095654, 31278978]; HSD17B7 [PMID 12574206, 16054388, 16413991, 19095654, 31278978]; HSD3B1 [PMID 16054388, 22615136, 23482746]; HSPA1A [PMID 12393170, 27329536, 31730894]; HSPA1B [PMID 16513158, 16606632]; HSPA5 [PMID 23041229, 25720493]; HSPD1 [PMID 19464277, 20351780, 23660334]; HTN3 [PMID 15799720, 16157298, 16647178, 18975018, 21431366]; HTR1D [PMID 11076827, 17203304]; IAPP [PMID 15799720, 16157298, 16647178, 21431366, 23793354]; IFNA1 [PMID 10568827, 10779637, 10891390, 12414664, 14607657, 15754201 and 11 more]; IFNA13 [PMID 10568827, 10779637, 10891390, 12414664, 14607657, 15754201 and 11 more]; IFNA2 [PMID 17172406]; IFNB1 [PMID 16826196, 19464277, 23660334]; IFNG [PMID 10205001, 10568827, 10779637, 10891390, 11161985, 11520904 and 35 more]; IGF1 [PMID 12388107, 12574206, 15799720, 16157298, 16413991, 16647178 and 20 more]; IGF2 [PMID 12574206, 16413991, 19095654, 24055520, 31278978]; IL13 [PMID 15799720, 16157298, 16647178, 21431366, 24518246].
BID has its state changed by IL17A; IL18 [PMID 19464277, 19561311, 23660334]; IL1A [PMID 1502195, 9278552, 15126337, 16606632, 16968468]; IL1B [PMID 1502195, 7519435, 8903404, 8982730, 9312173, 9576743 and 43 more]; IL1F10 [PMID 12576300, 17265450, 31846791]; IL1RN [PMID 12576300, 17265450, 31846791]; IL4 [PMID 12115740, 15126337, 19464277, 23660334, 27634759]; IL5 [PMID 12797483, 15126337, 18206661, 19464277, 23660334]; IL6 [PMID 12576300, 12690112, 16513158, 16606632, 17265450, 19464277 and 8 more]; ING4 [PMID 21052098]; INS [PMID 2173694, 3511099, 7956951, 8725009, 8895337, 9589670 and 44 more]; ITGB3 [PMID 11076827, 16724005, 17203304]; ITPK1 [PMID 12925536]; ITPR1 [PMID 17241155, 19284563]; KCND2 [PMID 12388107, 19587355, 34418280]; KCNN4 [PMID 14985237, 19284563]; KCNQ1 [PMID 12576300, 17265450, 27281273]; KDR [PMID 19284563]; KEAP1 [PMID 16219905, 21972102]; KHK [PMID 19158351, 19464277, 23660334]; KLF4 [PMID 16219905, 21833590]; KNG1 [PMID 10535458, 12672649, 15126337, 15363968, 18054572, 19284563]; LAT2 [PMID 19464277, 23660334, 32587277]; LDHA [PMID 19464277, 20133848, 23660334]; LEP [PMID 9312173, 10965932, 11342529, 12432279, 15126337, 16606632 and 5 more].
BID has its state changed by LEPR [PMID 14625131, 19849856, 20972769, 22615136, 23482746]; LGALS1 [PMID 19464277, 20695460, 23660334]; LGALS3 [PMID 19464277, 23660334, 23994248, 34894372]; LHB [PMID 8263139, 12574206, 16413991, 16740971, 17154301, 19095654 and 14 more]; LIG4 [PMID 18508926]; LIPC [PMID 12403660, 16030523, 20972769]; LPL [PMID 12388107, 16030523, 19587355, 20628023, 20972769]; MAOA [PMID 11076827, 18405062]; MAP2K4 [PMID 16707465, 19464277, 23660334]; MAPK8 [PMID 20534739, 25077544, 25326334]; MCOLN1 [PMID 16606632, 20864526]; MFN2 [PMID 19464277, 23660334, 24898700]; MIR149 [PMID 12576300, 17265450, 34331613]; MIR182 [PMID 16606632, 22045813]; MIR183 [PMID 16606632, 22045813]; MIR23B [PMID 12388107, 19587355, 34418280]; MIR497 [PMID 19464277, 21878650, 23660334]; MIR96 [PMID 16606632, 22045813]; MMP9 [PMID 20972769, 26637202]; MPO [PMID 1666626, 16219905, 17222828, 18951912, 19360361, 20939553 and 6 more]; MT1A [PMID 10970901, 22995156]; MT2A [PMID 10970901, 16402917, 19433272, 19464277, 20303360, 21328412 and 1 more]; MTHFR [PMID 7647779, 19646848, 21750178, 24583748, 25888188]; MUC1 [PMID 16361572, 30041514, 33775687]; MYC [PMID 12226097, 16219905, 17628013, 19464277, 20620131, 23660334].
BID has its state changed by NAMPT [PMID 12574206, 16413991, 19095654, 19464277, 20133848, 22615136 and 4 more]; NAT2 [PMID 12388107, 12576300, 17265450, 19587355, 29681089]; NBDY [PMID 16606632, 23720494]; NCF1 [PMID 19464277, 21742780, 23660334]; NCF2 [PMID 19464277, 22532027, 23660334]; NFE2L1 [PMID 19464277, 23660334, 33838154]; NFE2L2 [PMID 11287661, 16219905, 19464277, 19608619, 20124447, 21327864 and 11 more]; NFKBIA [PMID 12393170, 16024638, 21347231]; NGB [PMID 16606632, 19154338, 19464277, 23508993, 23660334]; NNMT [PMID 16219905, 31909875]; NOG [PMID 20639315, 22615136, 23482746]; NOS1 [PMID 10206825, 10956627, 15126337, 17098364, 25766886]; NOS2 [PMID 8975779, 9288130, 9706149, 9743513, 10188978, 10450786 and 61 more]; NOS3 [PMID 10956627, 11740345, 12677255, 15126337, 15207323, 15956360 and 12 more]; NOX1 [PMID 19464277, 22307971, 23660334]; NOX4 [PMID 19464277, 22433871, 23660334, 27286880]; NOX5 [PMID 15126337, 18556569]; NPC1 [PMID 12780785, 16174794]; NQO1 [PMID 9343371, 15044633, 15126337, 15799720, 16157298, 16219905 and 5 more]; NR0B2 [PMID 12388107, 19587355, 22062806]; NR1I2 [PMID 12388107, 19587355, 24204015, 26616219]; NR1I3 [PMID 19464277, 23660334, 32428594]; NR5A1 [PMID 20045459, 22615136, 23482746]; NRF1 [PMID 19464277, 21401886, 23660334]; NUPR1 [PMID 12388107, 16822955, 19587355].
BID has its state changed by ODC1 [PMID 19464277, 21523861, 23660334]; OGA; OR1D2 [PMID 19284563, 21454470]; OTUB1 [PMID 16219905, 35234341]; P2RX3 [PMID 12694404, 19284563]; P2RX7 [PMID 19284563]; P2RY1 [PMID 12694404, 19284563]; P2RY2 [PMID 19284563]; P2RY4 [PMID 12694404, 19284563]; PAEP [PMID 15852231, 22615136, 23482746]; PAFAH1B1 [PMID 15001556, 19284563]; PAK1 [PMID 12855698, 19464277, 23660334]; PAPPA [PMID 20130263, 22615136, 23482746]; PARK7 [PMID 16219905, 18331584]; PARP1 [PMID 11076827, 21990073]; PDGFA [PMID 19464277, 23660334]; PDGFB [PMID 11710721, 19284563, 19464277, 19576918, 21251946, 23660334]; PDGFRB [PMID 16219905, 19464277, 23660334, 29857117]; PIK3CA [PMID 15126337, 25601987]; PIK3R1 [PMID 19464277, 23660334, 28836394]; PINK1 [PMID 19464277, 20547144, 23660334]; PKD1 [PMID 15001556, 19284563]; PKD2 [PMID 15001556, 19284563]; PKM [PMID 12388107, 19587355, 22574221]; PLA2G1B [PMID 15528384, 19284563].
BID has its state changed by PLA2G5 [PMID 9495842, 19720122]; PLTP [PMID 12754275, 20972769]; PNPLA6 [PMID 20603202, 23776099]; POMC [PMID 19489000, 21332028, 22615136, 23482746]; PON1 [PMID 9699900, 16030523, 16219905, 16238680, 20079818, 20972769 and 1 more]; PON2 [PMID 9699900, 12388107, 16030523, 16141008, 16185677, 19284563 and 2 more]; PON3 [PMID 16219905, 20079818]; POR [PMID 15799720, 16157298, 16647178, 20561902, 21215309, 21431366 and 3 more]; PPARA [PMID 12388107, 19587355, 20404010]; PPARG [PMID 12388107, 15126337, 16527820, 18098270, 19464277, 19587355 and 3 more]; PPCDC [PMID 16606632, 23720494]; PRDX1 [PMID 15799720, 16157298, 16647178, 19464277, 21431366, 23660334 and 1 more]; PRDX6 [PMID 19464277, 21166495, 23660334]; PRKAA1 [PMID 15126337, 16380484, 17916771, 19442239, 19464277, 20580385 and 2 more]; PRKAA2 [PMID 12576300, 17265450, 19464277, 21145922, 23660334, 29753072]; PRKCD [PMID 15799720, 16157298, 16647178, 21431366, 25523949]; PRKCE [PMID 16793902, 19284563]; PRKD1 [PMID 15471852, 19284563]; PRKDC [PMID 18508926]; PRKN [PMID 15198987, 19464277, 23660334, 31926197]; PRL [PMID 2943108, 12574206, 12650681, 15126337, 16413991, 19095654 and 4 more]; PRNP [PMID 15799720, 16157298, 16647178, 17112476, 19464277, 19697239 and 2 more]; PRODH [PMID 16303758, 19464277, 23660334]; PSEN1 [PMID 12576300, 16606632, 17265450, 21239495, 33971107]; PTGDR2 [PMID 16256979, 19284563].
BID has its state changed by PTGDS [PMID 16386710, 18098270]; PTGES3 [PMID 19464277, 23660334, 30204910]; PTGIR [PMID 19284563]; PTGS1 [PMID 16386710, 18098270]; PTGS2 [PMID 12414664, 15126337, 17425601, 18840450, 21300668]; PTH [PMID 15891005, 16094769, 19284563, 22615136]; PTK2 [PMID 19464277, 21652541, 23660334]; PTMA [PMID 16219905, 19442654, 19464277, 23660334]; PTPRD [PMID 12576300, 17265450, 27281273]; RAC1 [PMID 10973919, 12719791, 16150460, 17950325, 19464277, 23660334]; RAD50 [PMID 17879260, 20237495, 21520325, 22615136, 23482746]; RBP4 [PMID 12388107, 19587355, 31228551]; RDH10 [PMID 16982809, 18098270]; RELA; RETN [PMID 12388107, 14671216, 19587355]; RFK [PMID 16219905, 21308351]; RIPK1 [PMID 14739942, 21362627]; RNASEL [PMID 12388107, 19587355, 24651439]; RNF7 [PMID 17240529, 19464277, 23660334]; RYR1 [PMID 16372898, 18719443, 19191329, 19284563]; S100A7 [PMID 18194266, 19464277, 23660334]; S100B [PMID 16376947, 17103373, 19464277, 23660334]; SCO1 [PMID 21563821, 21750178]; SCO2 [PMID 21563821, 21750178, 23345593]; SCT [PMID 1220513, 19284563].
BID has its state changed by SDR16C5 [PMID 18098270, 27793605]; SELENBP1 [PMID 21750178, 23720494]; SELENOK [PMID 16962588, 19464277, 23660334]; SELENOP [PMID 12432279, 27989593]; SFN [PMID 26894857]; SFRP5 [PMID 19464277, 23660334, 28834606]; SGK2 [PMID 12388107, 19587355, 24204015]; SIRT3 [PMID 19464277, 23660334, 27125970]; SIRT6 [PMID 15799720, 16157298, 16647178, 21431366, 36356655]; SLC11A2 [PMID 10970901, 12388109, 16606632, 19306086, 22562489, 28904291]; SLC16A1 [PMID 15173093, 15781658, 19023563]; SLC19A3 [PMID 15531508, 26528626]; SLC22A1 [PMID 9260930, 11388889, 12110607, 15531508, 16141367, 16142924 and 19 more]; SLC22A2 [PMID 9260930, 12110607, 15251863, 15496291, 15531508, 16006492 and 11 more]; SLC22A23 [PMID 28597291]; SLC22A3 [PMID 9830022, 10966924, 12110607, 12411423, 15531508, 15536434 and 7 more]; SLC22A4 [PMID 15505089, 15571967, 15799720, 15868924, 15870702, 15958570 and 16 more]; SLC22A5 [PMID 12644265, 15486076, 15505089, 15571967, 15799720, 15868924 and 25 more]; SLC22A6 [PMID 9890559, 12388633, 15251863, 15489888, 15496291, 15812552 and 9 more]; SLC22A7 [PMID 16006492, 17273750, 20127008]; SLC22A8 [PMID 10224140, 15251863, 15319347, 16006492, 16098483, 16291876 and 2 more]; SLC22A9 [PMID 9890559, 12388633, 15489888, 15812552]; SLC23A1 [PMID 17879260, 20519558, 23711929]; SLC23A2 [PMID 17879260, 23711929]; SLC29A1 [PMID 9396714, 11179696, 12479703, 12760867, 14750167, 16469385 and 12 more].
BID has its state changed by SLC29A2 [PMID 9396714, 16469385, 17303086]; SLC29A4 [PMID 15505089, 15571967, 15799720, 15868924, 15870702, 15958570 and 13 more]; SLC2A1 [PMID 2173694, 10648417, 10721769, 12148893, 12388107, 12684647 and 31 more]; SLC30A1 [PMID 16606632, 18615482]; SLC30A2 [PMID 16606632, 17065149, 17126599, 17349999, 19494234, 19496757]; SLC30A3 [PMID 16606632, 17349999]; SLC30A5 [PMID 16606632, 17234632]; SLC30A8 [PMID 16606632, 16984975]; SLC31A1 [PMID 15634647, 16009487, 16803524, 16847145, 17574045, 17619073 and 13 more]; SLC31A2 [PMID 21750178, 24522273]; SLC39A1 [PMID 11301334, 12888280, 14525987, 15322118, 16606632, 17126599 and 1 more]; SLC39A14 [PMID 10970901, 28904291]; SLC39A2 [PMID 16219905, 18385089]; SLC39A4 [PMID 12801924, 14709598, 15322118, 16606632, 17126599, 17202136]; SLC39A6 [PMID 12839489, 16606632, 17126599, 18272141]; SLC39A8 [PMID 10970901, 16421179, 16606632, 18390834, 18556457, 21252392 and 5 more]; SLC45A4 [PMID 15799720, 16157298, 16647178, 21431366, 29058724]; SLC47A1 [PMID 10970901, 15531508, 19172157, 22419765, 24001450, 27871888]; SLC47A2 [PMID 10970901, 15531508, 22419765, 24001450, 27871888]; SLC5A1 [PMID 12388107, 19587355, 23927891]; SLC6A2 [PMID 24841869, 29908239]; SLC6A3 [PMID 17250655, 24841869, 29908239]; SLC6A4 [PMID 11076827, 17203304]; SLC7A11 [PMID 12432279, 16219905, 28070112, 35234341]; SLC7A7 [PMID 11544277, 15126337].